Transcriptional regulatory protein CusR (cusR, b0571, UniProt P0ACZ8)

Organism: Escherichia coli K-12 MG1655
General function: transcription, DNA-templated
Specific function: Member of the two-component regulatory system CusS/CusR. Activates the expression of cusCFBA and plasmid pRJ1004 gene pcoE in response to increasing levels of copper ions, and probably silver ions. Can also increase the basal-level expression of copper resistance gene operon pcoABCD.

Gene Ontology
Function: core promoter sequence-specific DNA binding; cytoplasm; DNA binding; identical protein binding; phosphorelay signal transduction system; positive regulation of gene expression; protein-DNA complex; regulation of transcription, DNA-templated; response to copper ion; transcription, DNA-templated